MNXR166003: flavone apiosyltransferase

Reaction: UDP + H(+) + 7-O-(beta-D-apiofuranosyl-1,2-beta-D-glucosyl)-5,7,4'-trihydroxyflavone = UDP-alpha-D-apiose + apigenin 7-O-beta-D-glucoside
Mass and charge balanced.
EC numbers: 2.4.2.25 (flavone apiosyltransferase)

The same reaction in each source database:
- Rhea 19153: UDP-alpha-D-apiose + apigenin 7-O-beta-D-glucoside = 7-O-(beta-D-apiofuranosyl-1,2-beta-D-glucosyl)-5,7,4'-trihydroxyflavone + UDP + H(+)
